indoxacarb
Aedes aegypti, Comparative Toxicogenomics Database, MeSH C401104

Interactions in context:
- PARA protein affects the susceptibility to indoxacarb (PMID 29064635)
